Source: MetaCyc pathway diagram

Processes:
1. H+ + H2O + (S)-1-pyrroline-5-carboxylate => L-glutamate-5-semialdehyde
2. L-glutamate-5-semialdehyde + glu <=> L-ornithine + 2-oxoglutarate
   catalysed by: ornithine aminotransferase; ornithine δ-aminotransferase (needs or is activated by PLP) (inhibited by val); ornithine δ-aminotransferase; AruC (inhibited by N2-acetyl-L-Lysine, N-acetyl-L-ornithine, putrescine, cadaverine, L-2,4-diaminobutanoate); RocD; ornithine δ-transaminase (inhibited by val); ornithine-δ-aminotransferase [mitochondrion]
3. D-ornithine <=> L-ornithine
   catalysed by: 02433; Orr
4. L-ornithine => ammonium + pro
   catalysed by: ArcB (needs or is activated by arg, NAD+); ArcB (needs or is activated by NAD+) (inhibited by O2, iodoacetate)
5. pro + NAD(P)+ => (S)-1-pyrroline-5-carboxylate + NAD(P)H + 2 H+
   catalysed by: pyrroline-5-carboxylate reductase
6. carbamoyl phosphate + ADP + 2 H+ <=> ATP + CO2 + ammonium
   catalysed by: ArcC; carbamate kinase [chloroplast]; carbamate kinase
7. acetyl-CoA + D-ala <=> (2R)-2-amino-4-oxopentanoate + coenzyme A
   catalysed by: 2-amino-4-oxopentanoate thiolase (OrtA, OrtB) (needs or is activated by PLP) (inhibited by N-ethylmaleimide, p-chloromercuribenzoate, ala, D-ala, acetyl-CoA)
8. (2R)-2-amino-4-oxopentanoate + NAD(P)H + ammonium + H+ <=> (2R,4S)-2, 4-diaminopentanoate + NAD(P)+ + H2O
   catalysed by: Ord (inhibited by tris, N-ethylmaleimide, pyruvate, iodoacetate, p-chloromercuribenzoate)
9. (2R,4S)-2, 4-diaminopentanoate <=> D-ornithine
   catalysed by: D-ornithine aminomutase (OraS, OraE) (needs or is activated by adenosylcobalamin, PLP) (inhibited by hydroxylamine, L-ornithine, O2, lys, iodoacetate, L-β-lysine, N-ethylmaleimide, isoniazid, p-chloromercuribenzoate)
10. carbamoyl phosphate + L-ornithine <=> phosphate + H+ + L-citrulline
   catalysed by: ornithine carbamoyltransferase [mitochondrion]; ArgF (inhibited by N-δ-(phosphonoacetyl)-L-ornithine, a sulfhydryl reagent, Zn2+); OTCase (needs or is activated by 2-mercaptoethanol [mitochondrial matrix]) (inhibited by Zn2+ [mitochondrial matrix], L-norvaline [mitochondrial matrix], L-dithiothreitol [mitochondrial matrix]); ornithine carbamoyltransferase; ArcB; ArgI (inhibited by a sulfhydryl reagent, N-δ-(phosphonoacetyl)-L-ornithine, phosphate, L-norvaline, Zn2+); ArcB (needs or is activated by arg) (inhibited by ADP, CTP, GTP, ATP, phosphate, UTP, AMP); ArgF (inhibited by 2-aminobutanoate, Zn2+, δ-N-(phosphonacetyl)-L-ornithine, L-ornithine); ArgF
11. ammonium + L-citrulline <=> H2O + arg
   catalysed by: arginine deiminase; ArcA (needs or is activated by AMP) (inhibited by Hg2+, carbamoyl phosphate, Ag+, N-ethylmaleimide, L-ornithine); ArcA; arginine deiminase (inhibited by Pb2+, Zn2+, L-ornithine, Cd2+)
12. pro <=> D-proline
   catalysed by: PrdF (needs or is activated by a thiol, sodium tetrahydridoborate) (inhibited by asp, L-pipecolate, phthalate, sarcosine, pyrrole-2-carboxylate, maleate, thiophene-2-carboxylate, 2-pipecoline, iodoacetate, iodoacetamide)
13. D-proline + NADH + H+ => 5-aminopentanoate + NAD+

Pathway name: L-arginine degradation (Stickland reaction)

Identifier: ARGORNPROST-PWY
